Pathway figure: Top 3 modules with relatively high scores from the protein-protein interaction network
Paper: Identification of Key Genes and Pathways in Myeloma side population cells by Bioinformatics Analysis. Qin Yang, et al. Int J Med Sci. 2020;17(14):2063-2076. PMC7484674, F6
Automatic matches of the figure's words to Homo sapiens gene names (unchecked): KIFC1, SLCO4C1, PTPRJ, UBE2T, CCNB2, BST1, RAD54L, TMEM63A, ASPM, CD36, PBK, CLEC12A, SLC2A3, GPR84, C3AR1, CDC20, OLR1, CDK1, FPR2, ITGB2, PLD1, LILRB2, CYBB, MCEMP1, HJURP, E2F8, DEPDC1B, FCAR, FCER1G, FEN1, ARG1, CXCL1, MGAM, CXCL6, MMP9, LTF, ADCY4, CFP, PTX3, PNOC, CXCL12, RETN, OSCAR, NMU, PGLYRP1, CCL5, CXCR1, SLPI, MMP8, TCN1, TIMP1, ORM1, CXCR2, RAB27A, FOLR3, TAS2R41, FCGR3B, CRISP3, CHI3L1, LCN2, APLNR

Caption: The top 3 modules with relatively high scores from the protein-protein interaction network. Red: up-regulation; Blue: down-regulation. (A) Module 1 with 53 nodes and 684 edges was significantly enriched in defense response, immune system process and immune response. (B) Module 2 with 21 nodes and 197 edges was significantly enriched in cell cycle phase, cell cycle and M phase of mitotic cell cycle. (C) Module 3 with 13 nodes and 60 edges was significantly enriched in G-protein coupled receptor protein, signaling pathway and chemotaxis.
